Data on one enzyme class from the literature (BRENDA) (part 5 of 9)
Reaction: arachidonate + O2 = (5Z,8Z,11Z,13E)-(15S)-15-hydroperoxyicosa-5,8,11,13-tetraenoate

Jedrzejczak-Czechowicz, M.; Lewandowska-Polak, A.; Bienkiewicz, B.; Kowalski, M.L. Involvement of 15-lipoxygenase and prostaglandin EP receptors in aspirin-triggered 15-hydroxyeicosatetraenoic acid generation in aspirin-sensitive asthmatics (2008), Clin. Exp. Allergy, 38, 1108-1116.
Organisms: Homo sapiens
Natural substrates and products: arachidonate + O2 -> (5Z,8Z,11Z,13E)-(15S)-15-hydroperoxyeicosa-5,8,11,13-tetraenoate (the enzyme is involved in acetylsalicylic acid-triggered production of 15(S)-hydroxyeicosatetranoic acid, 15(S)-HETE, in sensitive asthmatic patients, acetylsalicylate-tolerant asthma patients show reduced 15-LO activity; product: is metabolized to 15(S)-hydroxyeicosatetranoic, i.e. 15(S)-HETE)
Substrates and products: arachidonate + O2 -> (5Z,8Z,11Z,13E)-(15S)-15-hydroperoxyeicosa-5,8,11,13-tetraenoate
Activators (+): Acetylsalicylic acid (ASA, 40% activation of 15(S)-HETE production at 0.02 mM in ASA-sensitive asthmatic patients)
Inhibitors (-): caffeic acid (specific inhibition of 15-LO); sulproston, misoprostol, and ONO-AE-248 inhibit acetylsalicylic acid-induced 15(S)-HETE production
Source tissue: leukocyte

Aggarwal, N.T.; Chawengsub, Y.; Gauthier, K.M.; Viita, H.; Yla-Herttuala, S.; Campbell, W.B. Endothelial 15-lipoxygenase-1 overexpression increases acetylcholine-induced hypotension and vasorelaxation in rabbits (2008), Hypertension, 51, 246-251.
Organisms: Homo sapiens
Natural substrates and products: arachidonate + O2 -> (5Z,8Z,11Z,13E)-(15S)-15-hydroperoxyeicosa-5,8,11,13-tetraenoate (arachidonic acid is metabolized by the 15-lipoxygenase-1 pathway to the vasodilatory eicosanoids hydroxyepoxyeicosatrienoic acid and trihydroxyeicosatrienoic acid)
Substrates and products: arachidonate + O2 -> (5Z,8Z,11Z,13E)-(15S)-15-hydroperoxyeicosa-5,8,11,13-tetraenoate
Source tissue: endothelial cell (endothelial 15-LO-1 isozyme)
Variants: endothelial 15-lipoxygenase-1 overexpression in Oryctolagus cuniculus aortic endothelial cells increases acetylcholine-induced hypotension and vasorelaxation, overview
Cloning: overexpression of isozyme 15-LO-1 in Oryctolagus cuniculus via adenovirus transfection method, the expression is restricted to aortic endothelial cells, overview

Stachowska, E.; Dziedziejko, V.; Safranow, K.; Jakubowska, K.; Olszewska, M.; Machalinski, B.; Chlubek, D. Effect of conjugated linoleic acids on the activity and mRNA expression of 5- and 15-lipoxygenases in human macrophages (2007), J. Agric. Food Chem., 55, 5335-5342.
Organisms: Homo sapiens
Natural substrates and products: arachidonate + O2 -> (5Z,8Z,11Z,13E)-(15S)-15-hydroperoxyeicosa-5,8,11,13-tetraenoate
Substrates and products: conjugated linoleic acids are no substrates for 15-LO-1 in vitro, overview
Activators (+): linoleic acid induces 15-LO-1 expression 2.6fold
Inhibitors (-): conjugated linoleic acids (conjugated linoleic acids may function as inhibitors of 15-LO-1 activity in macrophages/in vivo, overview)
Source tissue: macrophage (isozyme 15-LO-1, differentiated monocytes obtained from human venous blood, CD14+); THP-1 cell (CD14+)

Pirillo, A.; Uboldi, P.; Bolego, C.; Kuhn, H.; Catapano, A.L. The 15-lipoxygenase-modified high density lipoproteins 3 fail to inhibit the TNF-alpha-induced inflammatory response in human endothelial cells (2008), J. Immunol., 181, 2821-2830.
Organisms: Homo sapiens
Natural substrates and products: arachidonate + O2 -> (5Z,8Z,11Z,13E)-(15S)-15-hydroperoxyeicosa-5,8,11,13-tetraenoate (the enzyme modifies high density lipoprotein 3, the major and most antiatherogenic HDL subfraction, and impairs anti-inflammatory activity of the lipoprotein, which, after modification, fails to inhibit TNFalpha-mediated mRNA and protein induction of adhesion molecules and monocyte chemoattractant protein-1, MCP-1, in endothelial cells, overview; product: is metabolized to 15(S)-hydroxyeicosatetranoic, i.e. 15(S)-HETE)
Substrates and products: arachidonate + O2 -> (5Z,8Z,11Z,13E)-(15S)-15-hydroperoxyeicosa-5,8,11,13-tetraenoate; linoleic acid + O2 -> ?
kcat: 4 s-1 for linoleic acid (recombinant enzyme)
Source tissue: the enzyme is overexpressed in atherosclerotic lesions; umbilical vein endothelial cell (HUVEC)
Cloning: overexpression of His-tagged enzyme in Escherichia coli
Purification: recombinant His-tagged enzyme from Escherichia coli coli by nickel affinity and anion exchange chromatography

Bakavoli, M.; Sadeghian, H.; Tabatabaei, Z.; Rezaei, E.; Rahimizadeh, M.; Nikpour, M. SAR comparative studies on pyrimido[4,5-b][1,4] benzothiazine derivatives as 15-lipoxygenase inhibitors, using ab initio calculations (2008), J. Mol. Model., 14, 471-478.
Organisms: Glycine max
Substrates and products: linoleic acid + O2 -> ?
Inhibitors (-): 2-(4-ethylpiperazin-1-yl)pyrimido[4,5-b][1,4]benzothiazine; 2-(4-methylpiperazin-1-yl)pyrimido[4,5-b][1,4]benzothiazine; 2-(4-methylpiperidin-1-yl)pyrimido[4,5-b][1,4]benzothiazine; 2-(morpholin-4-yl)pyrimido[4,5-b][1,4]benzothiazine; 2-(piperidin-1-yl)pyrimido[4,5-b][1,4]benzothiazine; 2-(pyrrolidin-1-yl)pyrimido[4,5-b][1,4]benzothiazine; 4-methyl-2-(4-ethylpiperazin-1-yl)pyrimido[4,5-b][1,4]benzothiazine; 4-methyl-2-(4-methylpiperazin-1-yl)pyrimido[4,5-b][1,4]benzothiazine; 4-methyl-2-(4-methylpiperidin-1-yl)pyrimido[4,5-b][1,4]benzothiazine; 4-methyl-2-(morpholin-4-yl)pyrimido[4,5-b][1,4]benzothiazine; 4-methyl-2-(piperidin-1-yl)pyrimido[4,5-b][1,4]benzothiazine; 4-methyl-2-(pyrrolidin-1-yl)pyrimido[4,5-b][1,4]benzothiazine; docking experiments and structure activity relationship, comparative studies, comparison with the crystal structure with PDB entry: 1IK3, EC 1.13.11.12, overview
Ki: docking experiments and structure activity relationship comparative studies, estimated inhibition constants, calculated in autodock, overview
IC50: 0.018 mM for 4-methyl-2-(4-methylpiperazin-1-yl)pyrimido[4,5-b][1,4]benzothiazine (pH 9.0, 20°C); 0.036 mM for 4-methyl-2-(4-ethylpiperazin-1-yl)pyrimido[4,5-b][1,4]benzothiazine (pH 9.0, 20°C); 0.048 mM for 4-methyl-2-(pyrrolidin-1-yl)pyrimido[4,5-b][1,4]benzothiazine (pH 9.0, 20°C); 0.058 mM for 4-methyl-2-(piperidin-1-yl)pyrimido[4,5-b][1,4]benzothiazine (pH 9.0, 20°C); 0.058 mM for 4-methyl-2-(morpholin-4-yl)pyrimido[4,5-b][1,4]benzothiazine (pH 9.0, 20°C); 0.076 mM for 4-methyl-2-(4-methylpiperidin-1-yl)pyrimido[4,5-b][1,4]benzothiazine (pH 9.0, 20°C); 0.14 mM for 2-(morpholin-4-yl)pyrimido[4,5-b][1,4]benzothiazine (pH 9.0, 20°C); 0.146 mM for 2-(piperidin-1-yl)pyrimido[4,5-b][1,4]benzothiazine (pH 9.0, 20°C); 0.18 mM for 2-(4-methylpiperidin-1-yl)pyrimido[4,5-b][1,4]benzothiazine (pH 9.0, 20°C); 0.216 mM for 2-(pyrrolidin-1-yl)pyrimido[4,5-b][1,4]benzothiazine (pH 9.0, 20°C); 0.235 mM for 2-(4-ethylpiperazin-1-yl)pyrimido[4,5-b][1,4]benzothiazine (pH 9.0, 20°C); 0.267 mM for 2-(4-methylpiperazin-1-yl)pyrimido[4,5-b][1,4]benzothiazine (pH 9.0, 20°C)
pH optimum: 9 (assay at)
Temperature optimum: 20 °C (assay at)

Succol, F.; Pratico, D. A role for 12/15 lipoxygenase in the amyloid beta precursor protein metabolism (2007), J. Neurochem., 103, 380-387.
Organisms: Homo sapiens
Natural substrates and products: arachidonate + O2 -> (5Z,8Z,11Z,13E)-(15S)-15-hydroperoxyeicosa-5,8,11,13-tetraenoate (12/15LO protein levels and activity are increased in pathologically affected regions of Alzheimers disease brains, enzyme inhibition causes a decrease in amyloid-beta protein, 12/15LO influences amyloid-beta protein precursor protein metabolism, overview)
Substrates and products: arachidonate + O2 -> (5Z,8Z,11Z,13E)-(15S)-15-hydroperoxyeicosa-5,8,11,13-tetraenoate; a bifunctional enzyme exhibiting 15-lipoxygenase and 12-lipoxygenase, EC 1.13.11.31, activities
Inhibitors (-): cinnamyl 3,4-dihydroxy-cyanocinnamate (CDC); enzyme inhibition causes a decrease in amyloid-beta protein; PD146176
Cloning: expression in CHO and in neuro-2 A neuroblastoma cells both stably expressing human APP carrying the K670N/M671L Swedish mutation, expression analysis

Vincent, C.; Fiancette, R.; Donnard, M.; Bordessoule, D.; Turlure, P.; Trimoreau, F.; Denizot, Y. 5-LOX, 12-LOX and 15-LOX in immature forms of human leukemic blasts (2008), Leuk. Res., 32, 1756-1762.
Organisms: Homo sapiens
Natural substrates and products: arachidonate + O2 -> (5Z,8Z,11Z,13E)-(15S)-15-hydroperoxyeicosa-5,8,11,13-tetraenoate (product: further metabolized to (5Z,8Z,11Z,13E)-(15S)-15-hydroxyeicosa-5,8,11,13-tetraenoate, 15-HETE, has no effect on the spontaneous and lipopolysaccharide-stimulated growth of leukemic blasts)
Substrates and products: arachidonate + O2 -> (5Z,8Z,11Z,13E)-(15S)-15-hydroperoxyeicosa-5,8,11,13-tetraenoate
Source tissue: acute myeloid leukemia cell (expression, but no activity of 15-LOX in leukemic blasts induced by a Ca2+ ionophore, from acute myeloid leukemic and acute lymphoid leukemic patients, overview, quantitative expression analysis); blood; leukocyte (from healthy individuals, quantitative expression analysis); mononuclear cell

Schurink, M.; van Berkel, W.J.; Wichers, H.J.; Boeriu, C.G. Improvement of lipoxygenase inhibition by octapeptides (2007), Peptides, 28, 2268-2275.
Organisms: Oryctolagus cuniculus
Natural substrates and products: arachidonate + O2 -> (5Z,8Z,11Z,13E)-(15S)-15-hydroperoxyeicosa-5,8,11,13-tetraenoate
Inhibitors (-): AAAKKAAK (64.2% inhibition at 0.25 mM); AIBRINKK; beta-casein (11.7% inhibition at 0.025 mM); IRKEIKKN (33.9% inhibition at 0.25 mM); L-carnosine (3.6% inhibition at 0.25 mM); inhibitory and LOX binding abilities of diverse RINKKIEK peptide derivatives, overview; NVPGEIVE (65.0% inhibition at 0.25 mM); PKYPVEPFTE (74.6% inhibition at 0.25 mM); poly-Lys (KKKKKKKK); propyl gallate (96% inhibition at 0.05 mM); RINKKIEK (68.1% inhibition at 0.25 mM, a beta-casein-derived octapeptide); RINKKIPK (57.7% inhibition at 0.25 mM); RINKKISK; SITRINKK (65.3% inhibition at 0.25 mM)
Source tissue: commercial preparation
pH optimum: 7.4 (assay at)
Temperature optimum: 25 °C (assay at)

Saam, J.; Ivanov, I.; Walther, M.; Holzhuetter, H.G.; Kuhn, H. Molecular dioxygen enters the active site of 12/15-lipoxygenase via dynamic oxygen access channels (2007), Proc. Natl. Acad. Sci. USA, 104, 13319-13324.
Organisms: Oryctolagus cuniculus
Natural substrates and products: arachidonate + O2 -> (5Z,8Z,11Z,13E)-(15S)-15-hydroperoxyeicosa-5,8,11,13-tetraenoate
Substrates and products: arachidonate + O2 -> (5Z,8Z,11Z,13E)-(15S)-15-hydroperoxyeicosa-5,8,11,13-tetraenoate (high oxygen affinity is important for effective catalysis, L367 is involved in oxygen access, channel structure, overview, arachidonic acid closes the substrate-binding pocket for oxygen diffusion but opens a fourth oxygen access channel); linoleic acid + O2 -> ? (reaction of EC 1.13.11.12); the bifunctional enzyme also forms (5Z,8Z,10E,14Z)-(12S)-12-hydroperoxyeicosa-5,8,10,14-tetraenoate, the product of 12-LO activity, EC 1.13.11.31, in a ratio of 9:1 15(S)-HPETE to 12(S)HPETE
KM: free-energy distribution for oxygen inside the substrate-free rabbit 12/15-LOX, containing four nested free-energy isosurfaces with different energy levels, overview; 0.0052 mM for O2 (pH 7.4, wild-type enzyme, with substrate linoleic acid); 0.007 mM for O2 (pH 7.4, mutant L367W, with substrate linoleic acid); 0.009 mM for O2 (pH 7.4, mutant L367E, with substrate linoleic acid); 0.009 mM for O2 (pH 7.4, mutant L367K, with substrate linoleic acid); 0.0401 mM for O2 (pH 7.4, mutant L367F, with substrate linoleic acid)
kcat: 0.3 s-1 for O2 (pH 7.4, mutant L367K, with substrate linoleic acid); 2.2 s-1 for O2 (pH 7.4, mutant L367E, with substrate linoleic acid); 4.4 s-1 for O2 (pH 7.4, mutant L367W, with substrate linoleic acid); 5.6 s-1 for O2 (pH 7.4, mutant L367F, with substrate linoleic acid); 13.7 s-1 for O2 (pH 7.4, wild-type enzyme, with substrate linoleic acid)
Variants: L367E (site-directed mutagenesis, site-directed mutagenesis, the mutant shows reduced activity with O2 compared to the wild-type enzyme, L367 is involved in oxygen access, overview); L367F (site-directed mutagenesis, site-directed mutagenesis, the mutant shows reduced activity with O2 compared to the wild-type enzyme, in silico mutagenesis and structural modeling, L367 is involved in oxygen access, overview); L367K (site-directed mutagenesis, site-directed mutagenesis, the mutant shows reduced activity with O2 compared to the wild-type enzyme, L367 is involved in oxygen access, overview); L367W (site-directed mutagenesis, site-directed mutagenesis, the mutant shows reduced activity with O2 compared to the wild-type enzyme, L367 is involved in oxygen access, overview)
Subunits: structural modeling, overview
pH optimum: 7.4 (assay at)

Feltenmark, S.; Gautam, N.; Brunnstroem, A.; Griffiths, W.; Backman, L.; Edenius, C.; Lindbom, L.; Bjoerkholm, M.; Claesson, H.E. Eoxins are proinflammatory arachidonic acid metabolites produced via the 15-lipoxygenase-1 pathway in human Feltenmark, S.; Gautam, N.; Brunnstroem, A.; Griffiths, W.; Backman, L.; Edenius, C.; Lindbom, L.; Bjoerkholm, M.; Claesson, H.E.: Eoxins are proinflammatory arachidonic acid metabolites produced via the 15-lipoxygenase-1 pathway in human eosinophils and mast cells (2008), Proc. Natl. Acad. Sci. USA, 105, 680-685.
Organisms: Homo sapiens
Natural substrates and products: arachidonate + O2 -> (5Z,8Z,11Z,13E)-(15S)-15-hydroperoxyeicosa-5,8,11,13-tetraenoate (product: the bifunctional enzyme also forms (5Z,8Z,10E,14Z)-(12S)-12-hydroperoxyeicosa-5,8,10,14-tetraenoate, the product of 12-LO activity, EC 1.13.11.31, in a ratio of 9:1 15(S)-HPETE to 12(S)-HPETE, further reduced to the correspondent (S)-hydroxy fatty acids, in eosinophils, overview); eoxins are proinflammatory arachidonic acid metabolites produced via the 15-lipoxygenase-1 pathway in eosinophils and mast cells, metabolism of 14,15-leukotrienes in eosinophils, overview
Substrates and products: arachidonate + O2 -> (5Z,8Z,11Z,13E)-(15S)-15-hydroperoxyeicosa-5,8,11,13-tetraenoate (product: the bifunctional enzyme also forms (5Z,8Z,10E,14Z)-(12S)-12-hydroperoxyeicosa-5,8,10,14-tetraenoate, the product of 12-LO activity, EC 1.13.11.31, in a ratio of 9:1 15(S)-HPETE to 12(S)HPETE)
Source tissue: endothelial cell (human umbilical vein endothelial cells, HUVEC); eosinophil; mast cell; nasal polyp

Tang, D.G.; Bhatia, B.; Tang, S.; Schneider-Broussard, R. 15-Lipoxygenase 2 (15-LOX2) is a functional tumor suppressor that regulates human prostate epithelial cell differentiation, senescence, and growth (size) (2007), Prostaglandins Other Lipid Mediat., 82, 135-146.
Organisms: Homo sapiens
Natural substrates and products: arachidonate + O2 -> (5Z,8Z,11Z,13E)-(15S)-15-hydroperoxyeicosa-5,8,11,13-tetraenoate (15-LOX2 in NHP cells is positively regulated by Sp1 and negatively regulated by Sp3, but 15-LOX2 expression in NHP cells is not directly regulated by androgen/androgen receptor, overview); 15-LOX2 is a functional tumor suppressor that regulates prostate epithelial cell differentiation, senescence, and growth size, overview
Substrates and products: arachidonate + O2 -> (5Z,8Z,11Z,13E)-(15S)-15-hydroperoxyeicosa-5,8,11,13-tetraenoate (product: is further metabolized to (5Z,8Z,11Z,13E)-(15S)-15-hydroxyeicosa-5,8,11,13-tetraenoate, i.e. 15(S)-HETE)
Activators (+): 15-LOX2 in NHP cells is positively regulated by Sp1, the enzyme is induced in cell senescence
Inhibitors (-): 15-LOX2 in NHP cells is negatively regulated by Sp3
Localisation: cell border; cytoplasm; cytoskeleton; nucleus; plasma membrane
Source tissue: epithelium; 15-LOX2 expression is decreased or lost in high-grade prostate intraepithelial neoplasia and prostate cancer PCa cells; prostate (epithelial cells, 15-LOX2 has multiple alternatively spliced isoforms and is a negative cell-cycle regulator in normal prostate epithelial cells, 15-LOX2 is positively regulated by Sp1 and negatively regulated by Sp3, overview)
Cloning: 15-LOX2 has at least six alternatively spliced isoforms

Choi, J.; Chon, J.K.; Kim, S.; Shin, W. Conformational flexibility in mammalian 15S-lipoxygenase: Reinterpretation of the crystallographic data (2008), Proteins, 70, 1023-1032.
Organisms: Oryctolagus cuniculus
Natural substrates and products: arachidonate + O2 -> (5Z,8Z,11Z,13E)-(15S)-15-hydroperoxyeicosa-5,8,11,13-tetraenoate
Crystal structure: crystal structure of 15S-LOX1 in complex with inhibitor determined with a resolution of 2.4 A under PDB ID 1lox, reinterpretation of the crystallographic data, structure analysis and modelling, overview

Liu, C.; Xu, D.; Liu, L.; Schain, F.; Brunnstroem, A.; Bjoerkholm, M.; Claesson, H.E.; Sjoeberg, J. 15-Lipoxygenase-1 induces expression and release of chemokines in cultured human lung epithelial cells (2009), Am. J. Physiol. Lung Cell Mol. Physiol., 297, L196-L203.
Organisms: Homo sapiens
Inhibitors (-): 5,8,11,14-Eicosatetraynoic acid; nordihydroguaiaretic acid
Function: malfunction (when 15-LOX-1 activity is knocked down by siRNA, the induction of MIP-1alpha, RANTES, and IP-10 is significantly attenuated); physiological function (15-LOX-1 induces chemokine expression in A549 cells. Increased expression and activity of 15-LOX-1 in lung epithelial cells is a proinflammatory event in the pathogenesis of asthma and other inflammatory lung disorders. 15-LOX-1 overexpression results in upregulation of MIP-1alpha, MIP11beta, and RANTES, in increased migration of immature dendritic cells and of activated T cells and increases chemotaxis of mast cells. 15-LOX-1 ectopic expression upregulates NF-kappaB activity)
Expression: up-regulated (normal human airway epithelial cells treated with interleukin-4 express higher levels of 15-LOX-1 than transfected A549 cells)
Source tissue: dendritic cell; epithelial cell (airway)
Cloning: 15-LOX-1 cDNA fragment without 3'-UTR inserted into pLP-IRESneo, overexpression of 15-LOX-1 in A549 cells

Yuan, H.; Lanting, L.; Xu, Z.; Li, S.; Swiderski, P.; Putta, S.; Jonnalagadda, M.; Kato, M.; Natarajan, R. Effects of cholesterol-tagged small interfering RNAs targeting 12/15-lipoxygenase on parameters of diabetic nephropathy in a mouse model of type 1 diabetes (2008), Am. J. Physiol. Renal Physiol., 295, F605-F617.
Organisms: Mus musculus, Mus musculus DBA/2J
Inhibitors (-): siRNA (cholesterol-tagged siRNAs targeting mouse leukocyte 12/15-LO reduce 12/15-LO expression in the kidney and confer beneficial effects on diabetes-induced changes in glomerular structure and ECM accumulation) [Mus musculus]
Source tissue: heart [Mus musculus]; kidney [Mus musculus]; leukocyte [Mus musculus]; liver [Mus musculus]; spleen [Mus musculus]
Application: drug development (systemic delivery of cholesterol-tagged siRNAs targeting 12/15-LO has renoprotective effects under diabetic conditions and therefore can be a novel therapeutic approach for diabetic nephropathy) [Mus musculus]

Zhao, J.; Maskrey, B.; Balzar, S.; Chibana, K.; Mustovich, A.; Hu, H.; Trudeau, J.B.; ODonnell, V.; Wenzel, S.E. Interleukin-13-induced MUC5AC is regulated by 15-lipoxygenase 1 pathway in human bronchial epithelial cells (2009), Am. J. Respir. Crit. Care Med., 179, 782-790.
Organisms: Homo sapiens
Inhibitors (-): 6,11-dihydro[1]benzothiopyrano[4,3-b]indole (PD146176); siRNA
Function: physiological function (high levels of 15LO1 activity can contribute to the increases of MUC5AC observed in asthma)
Expression: up-regulated (interleukin-13 induces 15LO1 expression and production of intracellular 15-hydroxyeicosatetraenoic acid conjugated to phosphotidylethanolamine in vitro. 15-hydroxyeicosatetraenoic acid enhances interleukin-13 induced MUC5AC expression in vitro)
Source tissue: epithelial cell (in airway epithelial cells, 15LO1 expression increases with asthma severity and correlates with MUC5AC expression)
Application: drug development (trials of 15LO1 pathway inhibitors in asthma may be a promising treatment strategy)

Nagelin, M.H.; Srinivasan, S.; Lee, J.; Nadler, J.L.; Hedrick, C.C. 12/15-Lipoxygenase activity increases the degradation of macrophage ATP-binding cassette transporter G1 (2008), Arterioscler. Thromb. Vasc. Biol., 28, 1811-1819.
Organisms: Sus scrofa
Substrates and products: arachidonate + O2 -> (5Z,8Z,11Z,13E)-(15S)-15-hydroperoxyicosa-5,8,11,13-tetraenoate (product: 12/15LO eicosanoid products reduce cholesterol efflux to high density lipoproteins, regulate ATP-binding cassette transporter G1 expression and enhance ATP-binding cassette transporter G1 degradation and ATP-binding cassette transporter G1 serine phosphorylation); linoleic acid + O2 -> 13(S)-hydroxyoctadecadienoic acid (product: 12/15LO eicosanoid products reduce cholesterol efflux to high density lipoproteins, regulate ATP-binding cassette transporter G1 expression and enhance ATP-binding cassette transporter G1 degradation and ATP-binding cassette transporter G1 serine phosphorylation)
Function: physiological function (12/15LO activity in the vessel wall contributes to atherogenesis by impairing the macrophage ATP-binding cassette transporter G1 cholesterol efflux pathway. 12/15LO activity reduces high density lipoprotein-mediated cholesterol efflux, ATP-binding cassette transporter G1 cellular expression. 12/15LO activity does not affect ATP-binding cassette transporter G1 mRNA expression)
Cloning: 12/15LO stably overexpressed in mouse J774 macrophages

Weibel, G.L.; Joshi, M.R.; Alexander, E.T.; Zhu, P.; Blair, I.A.; Rothblat, G.H. Overexpression of human 15(S)-lipoxygenase-1 in RAW macrophages leads to increased cholesterol mobilization and reverse cholesterol transport (2009), Arterioscler. Thromb. Vasc. Biol., 29, 837-842.
Organisms: Homo sapiens
Substrates and products: arachidonate + O2 -> (5Z,8Z,11Z,13E)-(15S)-15-hydroperoxyicosa-5,8,11,13-tetraenoate
Function: physiological function (overexpression of human 15-LO-1 in RAW macrophages promotes reverse cholesterol transport through increased cholesteryl ester hydrolysis and ABCA1-mediated cholesterol efflux)
Cloning: RAW 267.4 murine macrophages stably transfected to overexpress 15-LO-1

Chabane, N.; Zayed, N.; Benderdour, M.; Martel-Pelletier, J.; Pelletier, J.; Duval, N.; Fahmi, H. Human articular chondrocytes express 15-lipoxygenase-1 and -2: Potential role in osteoarthritis (2009), Arthritis Res. Ther., 11, R44.
Organisms: Homo sapiens
Function: physiological function (15-lipoxygenases may have chondroprotective properties by reducing metalloproteinase-1 and -13 expression. Their respective metabolites, 13(S)-hydroxy octadecadienoic and 15(S)-hydroxyeicosatetraenoic acids, suppress interleukin-1beta-induced metalloproteinase-1 and -13 expression in a PPARgamma-dependent pathway)
Source tissue: chondrocyte (express both 15-LOX-1 and -2)

Gheorghe, K.R.; Korotkova, M.; Catrina, A.I.; Backman, L.; af Klint, E.; Claesson, H.E.; Radmark, O.; Jakobsson, P.J. Expression of 5-lipoxygenase and 15-lipoxygenase in rheumatoid arthritis synovium and effects of intraarticular glucocorticoids (2009), Arthritis Res. Ther., 11, R83.
Organisms: Homo sapiens
Substrates and products: arachidonate + O2 -> (5Z,8Z,11Z,13E)-(15S)-15-hydroperoxyicosa-5,8,11,13-tetraenoate
Inhibitors (-): intraarticular glucocorticoid treatment does not influence the 15-LO-1 enzyme in rheumatoid arthritis tissue
Source tissue: endothelial cell (CD31+ cell, rheumatoid arthritis tissue); epithelium (airway); fibroblast (rheumatoid arthritis tissue); macrophage (rheumatoid arthritis tissue); present in SF cells of rheumatoid arthritis tissue, absent in CD3+ T cells or in CD20+ B cells of rheumatoid arthritis tissue; rheumatoid arthritis synovial tissue (higher expression of 15-LO-1 compared with ostheoarthritis synovial tissue); synovial cell (low expression of 15-LO-1 in ostheoarthritis synovial tissue)

Danielsson, K.; Rydberg, E.; Ingelsten, M.; Akyuerek, L.; Jirholt, P.; Ullstroem, C.; Forsberg, G.; Boren, J.; Wiklund, O.; Hulten, L. 15-Lipoxygenase-2 expression in human macrophages induces chemokine secretion and T cell migration (2008), Atherosclerosis, 199, 34-40.
Organisms: Homo sapiens
Substrates and products: arachidonate + O2 -> (5Z,8Z,11Z,13E)-(15S)-15-hydroperoxyicosa-5,8,11,13-tetraenoate
Inhibitors (-): siRNA (knockdown of 15-LOX-2 expression, decreases chemokine ligand CXCL10 secretion from hypoxic macrophages and reduces T cell migration and CD69 expression)
Function: physiological function (macrophages that overexpress 15-LOX-2 show increased secretion of chemokine ligands CXCL10 and CCL2 after 24h incubation. Preconditioned medium from 15-LOX-2-overexpressing cells increases T cell migration, the expression of T cell activation marker CD69 and surface expression of chemokine receptor CXCR3, the CXCL10 chemokine ligand. Increased expression of 15-LOX-2 induced by hypoxia may participate in T cell recruitment in diseases such as atherosclerosis)
Cloning: overexpression of 15-LOX-2 in human macrophages by adenovirus-mediated gene delivery

Mei, G.; Di Venere, A.; Nicolai, E.; Angelucci, C.B.; Ivanov, I.; Sabatucci, A.; Dainese, E.; Kuhn, H.; Maccarrone, M. Structural properties of plant and mammalian lipoxygenases. Temperature-dependent conformational alterations and membrane binding ability (2008), Biochemistry, 47, 9234-9242.
Organisms: Glycine max, Oryctolagus cuniculus
Substrates and products: linoleic acid + O2 -> (9Z,11E)-(13S)-13-hydroperoxyoctadeca-9,11-dienoate [Oryctolagus cuniculus, Glycine max]
Metals and ions: Ca2+ (assay in presence of Ca2+) [Oryctolagus cuniculus, Glycine max]
Inhibitors (-): BODIPY-D3825 (competes with the substrate fatty acid for binding at the active site) [Glycine max, Oryctolagus cuniculus]
Ki: 0.001 mM for BODIPY-D3825 [Oryctolagus cuniculus]; 0.009 mM for BODIPY-D3825 [Glycine max]
Function: physiological function (high degree of motional flexibility and a high membrane binding affinity) [Oryctolagus cuniculus]; physiological function (lower degree of motional flexibility in aqueous solutions than mammalian isozymes) [Glycine max]
Source tissue: reticulocyte [Oryctolagus cuniculus]; seed [Glycine max]
Thermal stability: 30 °C (structural alterations induced by increasing the temperature to 30°C are completely reversible, loss of reversibility at 35°C, aggregates between 45-50°C. The enzyme is thermolabile and requires the presence of a lipid environment to be stabilized at higher temperatures) [Oryctolagus cuniculus]; 45 °C (structural alterations induced by increasing the temperature to 45°C are completely reversible, loss of reversibility above 45°C, aggregates at 60°C. The enzyme is structurally stable and its membrane binding properties are hardly affected by temperature alterations) [Glycine max]
Purification: by sequential ammonium sulfate precipitation, both cationic and anionic exchange chromatography and a fast protein liquid chromatography apparatus [Glycine max]; by sequential fractionated ammonium sulfate precipitation, hydrophobic interaction chromatography and anion exchange chromatography [Oryctolagus cuniculus]

Wecksler, A.T.; Jacquot, C.; van der Donk, W.A.; Holman, T.R. Mechanistic investigations of human reticulocyte 15- and platelet 12-lipoxygenases with arachidonic acid (2009), Biochemistry, 48, 6259-6267.
Organisms: Homo sapiens
Substrates and products: arachidonate + O2 -> (5Z,8Z,11Z,13E)-(15S)-15-hydroperoxyicosa-5,8,11,13-tetraenoate (5fold higher affinity for arachidonic acid than for linoleic acid for 15-hLO-1); linoleic acid + O2 -> ?
Metals and ions: Fe2+ (iron-containing metalloenzyme)
Activators (+): 12(S)-hydroperoxyeicosatetraenoic acid (reduces the kinetic lag phase); 13(S)-hydroperoxyoctadecadienoic acid (activates 15-hLO-1 and removes the kinetic lag phase); 15(S)-hydroperoxyeicosatetraenoic acid (activates 15-hLO-1 and removes the kinetic lag phase); under cellular conditions (low fatty acid and low oxygen concentrations), the allosteric binding of 12(S)-hydroxyeicosatetraenoic acid to 15-hLO-1 can increase the substrate specificity of 15-hLO-1 toward arachidonic acid over linoleic acid significantly, tunneling mechanism
Inhibitors (-): arachidonic acid (autoinactivates 15-hLO-1 to a much greater extent than linoleic acid at high substrate concentrations. No autoinactivation at low substrate concentrations); linoleic acid (autoinactivates 15-hLO-1 to a much greater extent than linoleic acid at high substrate concentrations. No autoinactivation at low substrate concentrations)
KM: 0.0096 mM for O2 (with linoleic acid as substrate, in 25 mM Hepes buffer, pH 7.5, 25°C); 0.015 mM for O2 (with arachidonic acid as substrate, in 25 mM Hepes buffer, pH 7.5, 25°C, in the presence of 12(S)-hydroperoxyeicosatetraenoic acid); 0.022 mM for O2 (with linoleic acid as substrate, in 25 mM Hepes buffer, pH 7.5, 25°C, in the presence of 12(S)-hydroperoxyeicosatetraenoic acid); 0.024 mM for O2 (with arachidonic acid as substrate, in 25 mM Hepes buffer, pH 7.5, 25°C)
kcat: 5.1 s-1 for O2 (with arachidonic acid as substrate, in 25 mM Hepes buffer, pH 7.5, 25°C, in the presence of 12(S)-hydroperoxyeicosatetraenoic acid); 5.6 s-1 for O2 (with arachidonic acid as substrate, in 25 mM Hepes buffer, pH 7.5, 25°C); 7 s-1 for O2 (with linoleic acid as substrate, in 25 mM Hepes buffer, pH 7.5, 25°C, in the presence of 12(S)-hydroperoxyeicosatetraenoic acid); 7.6 s-1 for O2 (with linoleic acid as substrate, in 25 mM Hepes buffer, pH 7.5, 25°C)
kcat/KM: 240 mM-1 s-1 for O2 (with arachidonic acid as substrate, in 25 mM Hepes buffer, pH 7.5, 25°C); 320 mM-1 s-1 for O2 (with linoleic acid as substrate, in 25 mM Hepes buffer, pH 7.5, 25°C, in the presence of 12(S)-hydroperoxyeicosatetraenoic acid); 340 mM-1 s-1 for O2 (with arachidonic acid as substrate, in 25 mM Hepes buffer, pH 7.5, 25°C, in the presence of 12(S)-hydroperoxyeicosatetraenoic acid); 790 mM-1 s-1 for O2 (with linoleic acid as substrate, in 25 mM Hepes buffer, pH 7.5, 25°C)
Source tissue: reticulocyte
Temperature optimum: 30 °C
Cloning: overexpressed as N-terminally, His6-tagged protein
Purification: to greater than 90% purity
Application: medicine (under cellular conditions (low fatty acid and low oxygen concentrations), the allosteric binding of 12(S)-hydroxyeicosatetraenoic acid to 15-hLO-1 can increase the substrate specificity of 15-hLO-1 toward arachidonic acid over linoleic acid significantlysignificantly, which may have important implications in cancer progression)

Wecksler, A.T.; Kenyon, V.; Garcia, N.K.; Deschamps, J.D.; van der Donk, W.A.; Holman, T.R. Kinetic and structural investigations of the allosteric site in human epithelial 15-lipoxygenase-2 (2009), Biochemistry, 48, 8721-8730.
Organisms: Homo sapiens
Substrates and products: arachidonate + O2 -> (5Z,8Z,11Z,13E)-(15S)-15-hydroperoxyicosa-5,8,11,13-tetraenoate
Metals and ions: Fe (iron-containing metalloenzyme)
Activators (+): 13-(S)-hydroxyoctadecadienoic acid (allosteric effector, which changes the conformation of 15-hLO-2 such that substrate affinity toward linoleic acid is significantly increased)
Inhibitors (-): linoleic acid (fully deuterated, the mode of inhibition, in the presence of 13-(S)-hydroxyoctadecadienoic acid, changes from mixed-type inhibition to competitive inhibition)
Ki: 0.005 mM for linoleic acid (fully deuterated, in the presence of 13-(S)-hydroxyoctadecadienoic acid); 0.017 mM for linoleic acid (fully deuterated)
kcat: 0.57 s-1 for arachidonic acid (at 15°C, normalized to iron content); 0.62 s-1 for arachidonic acid (at pH 7); 0.74 s-1 for arachidonic acid (at pH 8); 0.75 s-1 for arachidonic acid (at pH 7.5); 0.75 s-1 for arachidonic acid (at 22°C, normalized to iron content); 1.04 s-1 for arachidonic acid (at 30°C, normalized to iron content); 1.38 s-1 for arachidonic acid (at 37°C, normalized to iron content)
kcat/KM: 0.00005 mM-1 s-1 for arachidonic acid (at 15°C, normalized to iron content); 0.00015 mM-1 s-1 for arachidonic acid (at 22°C, normalized to iron content); 0.00015 mM-1 s-1 for arachidonic acid (at pH 7.5); 0.00024 mM-1 s-1 for arachidonic acid (at pH 7); 0.00028 mM-1 s-1 for arachidonic acid (at pH 8); 0.00046 mM-1 s-1 for arachidonic acid (at 30°C, normalized to iron content); 0.00075 mM-1 s-1 for arachidonic acid (at 37°C, normalized to iron content)
Source tissue: epithelium; prostate
pH range: 7-8 (approximately level between pH 7 and 8)
Cloning: without a His6-tag
Purification: without a His6-tag, more than 90% pure
Application: medicine (pro-tumorigenic feedback loop for 13-(S)-hydroxyoctadecadienoic acid against 15-hLO-2)

Enzyme: EC 1.13.11.33: arachidonate 15-lipoxygenase.
Jedrzejczak-Czechowicz 2008, Names used: 15-lipoxygenase; 15-LO
Aggarwal 2008, Protein: isozyme 15-LO-1
Aggarwal 2008, Names used: endothelial 15-lipoxygenase-1
Stachowska 2007, Protein: isozyme 15-LO-1
Stachowska 2007, Names used: 15-lipoxygenase; 15-LO
Pirillo 2008, Names used: 15-lipoxygenase
Bakavoli 2008, Names used: 15-lipoxygenase; 15-LO; cf. EC 1.13.11.12
Succol 2007, Names used: 12/15 lipoxygenase; 12/15LO
Vincent 2008, Names used: 15-LOX
Schurink 2007, Names used: 15-lipoxygenase
Saam 2007, Names used: 12/15-lipoxygenase; 12/15-LOX
Feltenmark 2008, Protein: isozyme 15-LO-1
Feltenmark 2008, Names used: 15-lipoxygenase-1; 15-LO-1
Tang 2007, Protein: ALOX15B (O15296)
Tang 2007, Names used: 15-lipoxygenase 2; 15-LOX2
Choi 2008, Protein: ALOX15 (P12530)
Choi 2008, Names used: 15S-lipoxygenase; 15S-LOX1
Liu 2009, Names used: 15-lipoxygenase-1; 15-LOX-1
Yuan 2008, Protein: DBA/2J mice [Mus musculus, Mus musculus DBA/2J]
Yuan 2008, Names used: 12/15-lipoxygenase [Mus musculus]; 12/15-LO [Mus musculus]
Zhao 2009, Names used: 15-lipoxygenase 1; 15LO1
Nagelin 2008, Names used: 12/15-lipoxygenase; 12/15LO
Weibel 2009, Names used: 15(S)-lipoxygenase-1; 15-LO-1
Chabane 2009, Names used: 15-lipoxygenase-1; 15-lipoxygenase-2; 15-LOX-1; 15-LOX-2
Gheorghe 2009, Names used: 15-lipoxygenase; 15-LO-1
Danielsson 2008, Names used: 15-lipoxygenase-2; 15-LOX-2
Mei 2008, Names used: 12/15-lipoxygenase [Oryctolagus cuniculus]; 12/15-LOX [Oryctolagus cuniculus]; 15-LOX [Glycine max]
Wecksler 2009a, Names used: 15-hLO-1; 15-lipoxygenase-1
Wecksler 2009b, Names used: 15-hLO-2; 15-lipoxygenase-2